CCL3L1
Organism: Mus musculus

Receptors in cell-cell communication lists:
Ackr4 (Atypical chemokine receptor 4): listed by Yuzwa 2016
Ccr1 (C-C chemokine receptor type 1): listed by Yuzwa 2016
Ccr3 (Probable C-C chemokine receptor type 3): listed by Yuzwa 2016
Ccr5 (C-C chemokine receptor type 5): listed by Yuzwa 2016